bisphenol A
Tigriopus japonicus, Comparative Toxicogenomics Database, MeSH C006780

Bisphenol A results in increased expression of mRNA:
- HSP70 (PMID 18722552)
- TP53 (PMID 20060579)

Bisphenol A affects the expression of mRNA:
- CYP20A1 (PMID 28088650)

Bisphenol A results in decreased expression of mRNA:
- ECR (PMID 20025995)
